Relations of Homo sapiens 20-carboxyleukotriene E4 in Recon X, through Pathway Commons
These relations were computed from reaction records, so a cited paper may support only one of the underlying steps.

20-carboxyleukotriene E4 is produced from 20-oxoleukotriene E4 [PMID 12054595]; adenosine 5'-monophosphate [PMID 9784915].
20-carboxyleukotriene E4 is used to produce 20-oxoleukotriene E4 [PMID 12054595]; adenosine 5'-monophosphate [PMID 9784915].
20-carboxyleukotriene E4 reacts with coenzyme A(4-) [PMID 9784915].